Pathway figure: Polyamine metabolic pathway
Paper: Silencing S-Adenosyl-L-Methionine Decarboxylase (SAMDC) in Nicotiana tabacum Points at a Polyamine-Dependent Trade-Off between Growth and Tolerance Responses. Ifigeneia Mellidou, et al. Front Plant Sci. 2016;7:379. PMC4814703, Figure 1

Caption: Polyamine metabolic pathway. ADC, arginine decarboxylase; ALDH, aldehyde dehydrogenase; Cad, cadaverine; CuAO, copper amine oxidase; dcSAM, decarboxylated S-adenosyl-L-methione; LDC, lysine decarboxylase; MAT, methionine adenosyltransferase; ODC, ornithine decarboxylase; PAO, polyamine oxidase (per, peroxisomal; ap, apoplastic; cyt, cytoplasmic); SAM, S-adenosyl-L-methione; Spd, spermidine; Spm, spermine; PMT, putrescine N-methyl transferase; Put, putrescine; SAMDC, S-adenosyl-L-methione decarboxylase; SPDS, spermidine synthase; SPMS, spermine synthase.
